Curated chemical-gene interactions, Comparative Toxicogenomics Database
Organism: Cricetulus griseus

Interactions in context:
- XRCC1 results in decreased susceptibility to the compound (PMID 22119920)

Compound: 2-chloroethyl ethyl sulfide (MeSH C031278)
